Regulon: CggR regulon
Organism: Bacillus subtilis 168
Source: DBTBS 4.1
Positions: relative to the transcription start
repression of gapA expression
Regulator gene: transcriptional regulator of gapA

Repressed targets (1):
Operon cggR-gapA-pgk-tpiA-pgm-eno
  - cggR, transcriptional regulator of gapA: SigA promoter, site CTATGACGGGACGTTTTTTGTCATAGCGGGACATATAATGTCCAGC at +27:+72, Kodama T, et al. (2000): PE RG; Doan T, et al. (2003): DB FT
